iodoresiniferatoxin
Rattus norvegicus, Comparative Toxicogenomics Database, MeSH C468130

Interactions in context:
- iodoresiniferatoxin inhibits the reaction [1-(2-(1-adamantyl)ethyl)-1-pentyl-3-(3-(4-pyridyl)propyl)urea results in increased secretion of CALCA protein] (PMID 18508045)
- iodoresiniferatoxin inhibits the reaction [Capsaicin results in increased expression of CALCA protein] (PMID 18752301)
- iodoresiniferatoxin inhibits the reaction [Capsaicin results in increased expression of PRKCA protein] (PMID 18752301)
- iodoresiniferatoxin analog binds to and results in decreased activity of TRPV1 protein (PMID 12922928)
- iodoresiniferatoxin binds to and results in decreased activity of TRPV1 protein (PMID 18752301)
- iodoresiniferatoxin inhibits the reaction [Capsaicin results in increased expression of TRPV1 protein] (PMID 18752301)
